Reverse-Phase Phosphoproteome Analysis of Signaling Pathways Induced by Rift Valley Fever Virus in Human Small Airway Epithelial Cells
Reverse-Phase Phosphoproteome Analysis of Signaling Pathways Induced by Rift Valley Fever Virus in Human Small Airway Epithelial Cells. Taissia G. Popova, et al. PLoS One. 2010;5(11):e13805. PMC2972203, F8

Among the most prominent responses was activation of MAP kinases (p38, JNK and ERK) and the downstream transcriptional factors [STAT1 (Y701), ATF2 (T69–71), MSK1 (S360), and CREB (S133)]. STAT3 and NF-κB phosphorylation were also increased. Activation of p53(S15, S46), which typically accompanies transcriptional upregulation of the apoptotic genes correlated with the increased levels of cleaved effector caspase-3, -6 and -7 indicating activation of the extrinsic apoptotic pathway. RVFV infection also downregulated phosphorylation of a major anti-apoptotic regulator of survival pathways, AKT (S473). Consistent with this, the level of apoptosis inhibitor XIAP100 was decreased. The intrinsic apoptotic pathway marker, caspase-9, demonstrated only a marginal activation accompanied by increased level of the inhibitor of apoptosome formation, HSP27.

Automatic matches of the figure's words to Homo sapiens gene names (unchecked): IRS1, XIAP, BAD, BID, STAT3, ELK1, STAT1
